RHEA:22348: aminoimidazolase

Enzyme classification: EC 3.5.4.8, aminoimidazolase
Equation: 4-aminoimidazole + H2O + H(+) = imidazol-4-one + NH4(+)
Left side:
- 4-aminoimidazole: CHEBI:16607; formula C3H5N3, charge 0; SMILES Nc1c[nH]cn1
- H2O [water]: CHEBI:15377; formula H2O, charge 0; SMILES O
- H(+) [hydron]: CHEBI:15378; formula H, charge 1; SMILES [H+]
Right side:
- imidazol-4-one [3,5-dihydro-4H-imidazol-4-one]: CHEBI:28470; formula C3H4N2O, charge 0; SMILES O=C1CN=CN1
- NH4(+) [ammonium]: CHEBI:28938; formula H4N, charge 1; SMILES [NH4+]
Reaction SMILES (left to right): NC1=CNC=N1.[H]O[H].[H+]>>O=C1CN=CN1.[H][N+]([H])([H])[H]
Status: approved, chemically balanced.
Gene Ontology function: GO:0047664 aminoimidazolase activity
Cross-references: MetaCyc R13-RXN; KEGG R04731
Comment: RHEA:22348 part of RHEA:33259

Literature: PMID:13367024, PMID:786256, PMID:8376322
